Automatic matches of the figure's words to Homo sapiens gene names (unchecked): CALHM2, NOG, SNAP29, CAPS, FXYD2, CFTR

Caption: Ion homeostasis. Ca2+ homeostasis is regulated by several transporters. Ca2+ influx is primarily mediated by voltage-gated Ca2+ channels (VGCCs), transient receptor potential channels (TRPs) and ligand-gated channels. Ca2+ efflux is achieved by plasma membrane Ca2+ ATPases (PMCAs), sodium calcium exchangers (NCXs) or Na+/NCKX. Release of Ca2+ from the ER/SR is mediated through IP3 or ryanodine receptors. Store-operated channels are activated by stromal interaction molecule 1 (STIM1) protein that senses the store depletion and triggers the opening of the Ca2+-release-activated Ca2+ channels and calcium release-activated calcium modulators. Store-operated channels entry (SOCE) is also modulated by K+-permeable channels, KCa and Kv, which are regulated by intracellular Ca2+ and depolarization, respectively. These two channels help sustain SOCE generation by inducing cell hyperpolarization. Additionally, the Na+-permeable channel transient receptor potential cation channel subfamily M member (TRPM) is gated by intracellular Ca2+ and reduces Ca2+ mobilization. The reuptake of Ca2+ into the ER/SR is primarily mediated by sarcoplasmic/ER Ca2+ ATPase. Pathway objects and links are described separately in .
Paper: Transcriptional landscapes at the intersection of neuronal apoptosis and substance P-induced survival: exploring pathways and drug targets. S Paparone, et al. Cell Death Discov. 2016;2:16050. PMC4979452, F3
Pathway figure: Ion homeostasis
